Sun3 (MGI:MGI:3041199)
Organism: Mus musculus
Type: Gene Ontology causal activity model

Annotated activities:
- Sun3 has protein binding; input Syne3 [physical interaction: PMID 20711465]
Other statements:
- Sun3 (part of meiotic nuclear membrane microtubule tethering complex) [direct assay: PMID 20711465]